F;Mis;N;O;S
Organism: Homo sapiens
Source: CancerGeneCensus, mutation type

Members (3):
BAP1, DNM2, MAP3K1